Reactions and enzymes of one metabolic pathway
- 4-hydroxybenzoate-CoA ligase (EC 6.2.1.27) [Arabidopsis thaliana 4CLL6]: ATP + 4-hydroxybenzoate + CoA = AMP + diphosphate + 4-hydroxybenzoyl-CoA
   note: natural substrates
   ids: KEGG R01300; MetaCyc 4-HYDROXYBENZOATE--COA-LIGASE-RXN; SABIO-RK 1515; BRENDA BR48381
- phenyl-phosphate phosphatase/carboxylase (EC 4.1.1.123); 4-hydroxybenzoate decarboxylase (EC 4.1.1.61) [Bacillus subtilis subsp. subtilis str. 168 bsdC]: 4-hydroxybenzoate + phosphate = phenyl phosphate + CO2 + H2O
   note: natural substrates
   ids: KEGG R05603; MetaCyc PHENYLPCARB-RXN; BRENDA BR53478
- phenol phosphorylase (EC 2.7.1.238): ATP + phenol + H2O = AMP + phenyl phosphate + phosphate
   note: multi-step reaction   forming protein phosphohistidine intermediate; natural substrates, multi-step reaction
   ids: KEGG R05625; MetaCyc PHENOLPHOS-RXN; BRENDA BR53473
- 4-hydroxybenzoyl-CoA reductase (EC 1.1.7.1): benzoyl-CoA + oxidized 2[4Fe-4s] ferredoxin + H2O = 4-hydroxybenzoyl-CoA + reduced 2[4Fe-4s] ferredoxin + H+
   note: natural substrates, generic, protein
   ids: MetaCyc OHBENZCOARED-RXN
Gene names in square brackets are Swiss-Prot proteins with that EC number.

Pathway: phenol degradation II (anaerobic) (MetaCyc pathway; reactions matched in BKMS-react)